Glycan: (GlcNAc)2 (Man)3 (Asn)1
KEGG glycan G06378

## Properties
  Mass: 892.8 (Asn)
  Composition: (GlcNAc)2 (Man)3 (Asn)1

## Cross-references
  CCSD
  GlyTouCan: G92261CS
  JCGGDB: JCGG-STR002985
